STD1 regulon
Saccharomyces cerevisiae S288c, YEASTRACT+

Systematic name: YOR047C
Product: Std1p
Targets: 1 genes: 0 with DNA binding evidence, 1 with expression evidence, 0 with both
Sign: positive means that the factor raises the gene's expression

Western blot - wt vs TF overexpression (indirect evidence; Mat Nanyan 2019, PMID 31328231). Strain BY4741. Condition: YPD medium. Genes positively regulated (1):
GNP1
